# yheF to yheG operon

Organism: Bacillus subtilis 168
Source: SubtiWiki

Genes in order:
1. yheF (BSU_09740): unknown
2. yheG (BSU_09730): unknown
